Reaction catalysed:
- a 1-O-alkyl-sn-glycerol + ATP = a 1-O-alkyl-sn-glycero-3-phosphate + ADP + H(+)
Rhea reactions: a 1-O-alkyl-sn-glycerol + ATP = a 1-O-alkyl-sn-glycero-3-phosphate + ADP + H(+) (RHEA:16937)
Pathways recorded on its proteins:
- Lipid metabolism; glycerolipid metabolism (11)

Swiss-Prot proteins (11 in 5 organisms):
- Bos taurus (Bovine): DGKA (A0JN54)
- Homo sapiens (Human): DGKA (P23743), DGKQ (P52824), DGKZ (Q13574)
- Mus musculus (Mouse): Dgka (O88673), Dgkq (Q6P5E8), Dgkz (Q80UP3)
- Rattus norvegicus (Rat): Dgka (P51556), Dgkq (D3ZEY4), Dgkz (O08560)
- Sus scrofa (Pig): DGKA (P20192)

This is EC 2.7.1.93, alkylglycerol kinase.
Class: Transferases (EC 2.-.-.-) > Transferring phosphorus-containing groups (EC 2.7.-.-) > Phosphotransferases with an alcohol group as acceptor (EC 2.7.1.-)
